# Polyketide transferase af380 (gene AF380, UniProt Q4WAY4, HMDBP12156); also called Fumagillin biosynthesis acyltransferase, Fma-AT

Organism: Aspergillus fumigatus Af293
EC: 2.3.1.-
Specific function: Polyketide transferase; part of the gene cluster that mediates the biosynthesis of fumagillin, a meroterpenoid that has numerous biological activities including irreversible inhibition of human type 2 methionine aminopeptidase (METAP2) (PubMed:23488861, PubMed:24568283). The pathway begins with the conversion of farnesyl pyrophosphate (FPP) to beta-trans-bergamotene by the membrane-bound beta-trans-bergamotene synthase af520 (PubMed:23488861). The initial oxidation of beta-trans-bergamotene by the multifunctional cytochrome P450 monooxygenase af510 involves C-H hydroxylation at the bridgehead C5 position to yield 5R-hydroxyl-beta-trans-bergamotene (PubMed:24568283). Subsequently, a four electron oxidation initiated at C-9 coupled to cleavage of the cyclobutane C5-C8 bond of the bicyclo[3.1.1] core yields the epoxyketone intermediate 5-keto-cordycol (PubMed:24568283). An additional epoxidation reaction also catalyzed by af510 then furnishes the characteristic bisepoxide ketone 5-keto-demethoxyfumagillol (PubMed:24568283). 5-keto-demethoxyfumagillol is then subjected to successive C-6 hydroxylation and O-methylation by the dioxygenase af480 and O-methyltransferase af390-400, respectively, to yield 5-keto-fumagillol, which is then stereoselectively reduced by the keto-reductase af490 to 5R-hydroxy-seco-sesquiterpene (PubMed:24568283). The next step is the polyketide transferase af380-catalyzed transfer of a dodecapentaenoyl group synthesized by the polyketide synthase af370 onto 5R-hydroxy-seco-sesquiterpene which leads to the production of prefumagillin (PubMed:24568283). Finally, oxidative cleavage by the monooxygenase af470 converts prefumagillin to fumagillin (PubMed:24568283).
Domains: Hydrolase_4 (PF12146)

## Pathways
terpenoid biosynthesis

## Associated metabolites
fumagillin; Cyclobutane

## Gene Ontology
Biological process: fumagillin biosynthetic process; terpenoid biosynthetic process
Molecular function: transferase activity

## References
PMID 12075057, PMID 24568283, PMID 16372009, PMID 14913169, PMID 9177176, PMID 18209961, PMID 23488861, PMID 24116213, PMID 24082142